Organism: Mus musculus
Source: CellChatDB v2

Ligand -> receptor pairs (+ joins subunits):
1. Tph1+Slc18a1 -> Htr3a+Htr3b (non-protein signaling; PMID 23328530)
2. Tph1+Slc18a2 -> Htr3a+Htr3b (non-protein signaling; PMID 23328530)
3. Tph1+Slc6a4 -> Htr3a+Htr3b (non-protein signaling; PMID 23328530)
4. Tph2+Slc18a1 -> Htr3a+Htr3b (non-protein signaling; PMID 23328530)
5. Tph2+Slc18a2 -> Htr3a+Htr3b (non-protein signaling; PMID 23328530)
6. Tph2+Slc6a4 -> Htr3a+Htr3b (non-protein signaling; PMID 23328530)
7. Tph1+Slc18a1 -> Htr1a (non-protein signaling; PMID 23328530)
8. Tph1+Slc18a2 -> Htr1a (non-protein signaling; PMID 23328530)
9. Tph1+Slc6a4 -> Htr1a (non-protein signaling; PMID 23328530)
10. Tph2+Slc18a1 -> Htr1a (non-protein signaling; PMID 23328530)
11. Tph2+Slc18a2 -> Htr1a (non-protein signaling; PMID 23328530)
12. Tph2+Slc6a4 -> Htr1a (non-protein signaling; PMID 23328530)
13. Tph1+Slc18a1 -> Htr1b (non-protein signaling; PMID 23328530)
14. Tph1+Slc18a2 -> Htr1b (non-protein signaling; PMID 23328530)
15. Tph1+Slc6a4 -> Htr1b (non-protein signaling; PMID 23328530)
16. Tph2+Slc18a1 -> Htr1b (non-protein signaling; PMID 23328530)
17. Tph2+Slc18a2 -> Htr1b (non-protein signaling; PMID 23328530)
18. Tph2+Slc6a4 -> Htr1b (non-protein signaling; PMID 23328530)
19. Tph1+Slc18a1 -> Htr1d (non-protein signaling; PMID 23328530)
20. Tph1+Slc18a2 -> Htr1d (non-protein signaling; PMID 23328530)
21. Tph1+Slc6a4 -> Htr1d (non-protein signaling; PMID 23328530)
22. Tph2+Slc18a1 -> Htr1d (non-protein signaling; PMID 23328530)
23. Tph2+Slc18a2 -> Htr1d (non-protein signaling; PMID 23328530)
24. Tph2+Slc6a4 -> Htr1d (non-protein signaling; PMID 23328530)
25. Tph1+Slc18a1 -> Htr1e (non-protein signaling; PMID 23328530)
26. Tph1+Slc18a2 -> Htr1e (non-protein signaling; PMID 23328530)
27. Tph1+Slc6a4 -> Htr1e (non-protein signaling; PMID 23328530)
28. Tph2+Slc18a1 -> Htr1e (non-protein signaling; PMID 23328530)
29. Tph2+Slc18a2 -> Htr1e (non-protein signaling; PMID 23328530)
30. Tph2+Slc6a4 -> Htr1e (non-protein signaling; PMID 23328530)
31. Tph1+Slc18a1 -> Htr1f (non-protein signaling; PMID 23328530)
32. Tph1+Slc18a2 -> Htr1f (non-protein signaling; PMID 23328530)
33. Tph1+Slc6a4 -> Htr1f (non-protein signaling; PMID 23328530)
34. Tph2+Slc18a1 -> Htr1f (non-protein signaling; PMID 23328530)
35. Tph2+Slc18a2 -> Htr1f (non-protein signaling; PMID 23328530)
36. Tph2+Slc6a4 -> Htr1f (non-protein signaling; PMID 23328530)
37. Tph1+Slc18a1 -> Htr2a (non-protein signaling; PMID 23328530)
38. Tph1+Slc18a2 -> Htr2a (non-protein signaling; PMID 23328530)
39. Tph1+Slc6a4 -> Htr2a (non-protein signaling; PMID 23328530)
40. Tph2+Slc18a1 -> Htr2a (non-protein signaling; PMID 23328530)
41. Tph2+Slc18a2 -> Htr2a (non-protein signaling; PMID 23328530)
42. Tph2+Slc6a4 -> Htr2a (non-protein signaling; PMID 23328530)
43. Tph1+Slc18a1 -> Htr2b (non-protein signaling; PMID 23328530)
44. Tph1+Slc18a2 -> Htr2b (non-protein signaling; PMID 23328530)
45. Tph1+Slc6a4 -> Htr2b (non-protein signaling; PMID 23328530)
46. Tph2+Slc18a1 -> Htr2b (non-protein signaling; PMID 23328530)
47. Tph2+Slc18a2 -> Htr2b (non-protein signaling; PMID 23328530)
48. Tph2+Slc6a4 -> Htr2b (non-protein signaling; PMID 23328530)
49. Tph1+Slc18a1 -> Htr2c (non-protein signaling; PMID 23328530)
50. Tph1+Slc18a2 -> Htr2c (non-protein signaling; PMID 23328530)
51. Tph1+Slc6a4 -> Htr2c (non-protein signaling; PMID 23328530)
52. Tph2+Slc18a1 -> Htr2c (non-protein signaling; PMID 23328530)
53. Tph2+Slc18a2 -> Htr2c (non-protein signaling; PMID 23328530)
54. Tph2+Slc6a4 -> Htr2c (non-protein signaling; PMID 23328530)
55. Tph1+Slc18a1 -> Htr4 (non-protein signaling; PMID 23328530)
56. Tph1+Slc18a2 -> Htr4 (non-protein signaling; PMID 23328530)
57. Tph1+Slc6a4 -> Htr4 (non-protein signaling; PMID 23328530)
58. Tph2+Slc18a1 -> Htr4 (non-protein signaling; PMID 23328530)
59. Tph2+Slc18a2 -> Htr4 (non-protein signaling; PMID 23328530)
60. Tph2+Slc6a4 -> Htr4 (non-protein signaling; PMID 23328530)
61. Tph1+Slc18a1 -> Htr5a (non-protein signaling; PMID 23328530)
62. Tph1+Slc18a2 -> Htr5a (non-protein signaling; PMID 23328530)
63. Tph1+Slc6a4 -> Htr5a (non-protein signaling; PMID 23328530)
64. Tph2+Slc18a1 -> Htr5a (non-protein signaling; PMID 23328530)
65. Tph2+Slc18a2 -> Htr5a (non-protein signaling; PMID 23328530)
66. Tph2+Slc6a4 -> Htr5a (non-protein signaling; PMID 23328530)
67. Tph1+Slc18a1 -> Htr6 (non-protein signaling; PMID 23328530)
68. Tph1+Slc18a2 -> Htr6 (non-protein signaling; PMID 23328530)
69. Tph1+Slc6a4 -> Htr6 (non-protein signaling; PMID 23328530)
70. Tph2+Slc18a1 -> Htr6 (non-protein signaling; PMID 23328530)
71. Tph2+Slc18a2 -> Htr6 (non-protein signaling; PMID 23328530)
72. Tph2+Slc6a4 -> Htr6 (non-protein signaling; PMID 23328530)
73. Tph1+Slc18a1 -> Htr7 (non-protein signaling; PMID 23328530)
74. Tph1+Slc18a2 -> Htr7 (non-protein signaling; PMID 23328530)
75. Tph1+Slc6a4 -> Htr7 (non-protein signaling; PMID 23328530)
76. Tph2+Slc18a1 -> Htr7 (non-protein signaling; PMID 23328530)
77. Tph2+Slc18a2 -> Htr7 (non-protein signaling; PMID 23328530)
78. Tph2+Slc6a4 -> Htr7 (non-protein signaling; PMID 23328530)

Ligand-side genes: Slc18a1 (Chromaffin granule amine transporter); Slc18a2 (Synaptic vesicular amine transporter); Slc6a4 (Sodium-dependent serotonin transporter); Tph1 (Tryptophan 5-hydroxylase 1); Tph2 (Tryptophan 5-hydroxylase 2)
Receptor genes: Htr1a (5-hydroxytryptamine receptor 1A); Htr1b (5-hydroxytryptamine receptor 1B); Htr1d (5-hydroxytryptamine receptor 1D); Htr1e; Htr1f (5-hydroxytryptamine receptor 1F); Htr2a (5-hydroxytryptamine receptor 2A); Htr2b (5-hydroxytryptamine receptor 2B); Htr2c (5-hydroxytryptamine receptor 2C); Htr3a (5-hydroxytryptamine receptor 3A); Htr3b (5-hydroxytryptamine receptor 3B); Htr4 (5-hydroxytryptamine receptor 4); Htr5a (5-hydroxytryptamine receptor 5A); Htr6 (5-hydroxytryptamine receptor 6); Htr7 (5-hydroxytryptamine receptor 7)

Signalling family: 5-HT signalling